Type: synthetic organic, approved drug

Targets:
1.  (pIC50 8.5; plasmodium falciparum v1/s; [3H]-hypoxanthine incorporation; PMID 22363211)
2.  (pIC50 8.5; plasmodium falciparum nf54; [3H]-hypoxanthine incorporation; PMID 22363211)
3.  (pIC50 8.7; plasmodium falciparum k1; [3H]-hypoxanthine incorporation; PMID 22363211)
4.  (pIC50 8.5; plasmodium falciparum w2; [3H]-hypoxanthine incorporation; PMID 22363211)
5.  (pIC50 8.9; plasmodium falciparum 7g8; [3H]-hypoxanthine incorporation; PMID 22363211)
6.  (pIC50 8.3; plasmodium falciparum tm90c2a; [3H]-hypoxanthine incorporation; PMID 22363211)
7.  (pIC50 8.5; plasmodium falciparum d6; [3H]-hypoxanthine incorporation; PMID 22363211)

Ligand: artemether